gga-miR-29a-3p
Gallus gallus, miRTarBase

Content: experimentally tested microRNA to target interactions; genes are those of the organism named

Repressed targets with strong evidence (1):
- COL4A2 (collagen type IV alpha 2 chain): Luciferase reporter assay, Western blotting, qRT-PCR; PMID 32039426
